cholest-4-en-3-one 26-monooxygenase [(25R)-3-oxocholest-4-en-26-oate forming]
EC 1.14.15.28
Class: Oxidoreductases > Acting on paired donors, with incorporation or reduction of molecular oxygen > With reduced iron-sulfur protein as one donor, and incorporation of one atom of oxygen into the other donor
Systematic name: cholest-4-en-3-one,reduced [2Fe-2S] ferredoxin:oxygen oxidoreductase [(25R)-3-oxocholest-4-en-26-oate-forming]
Also called: CYP142

[Reaction]
* cholest-4-en-3-one + 6 reduced [2Fe-2S] ferredoxin + 3 O2 = (25R)-3-oxocholest-4-en-26-oate + 6 oxidized [2Fe-2S] ferredoxin + 4 H2O (overall reaction)
* (1a) cholest-4-en-3-one + 2 reduced [2Fe-2S] ferredoxin + O2 = (25R)-26-hydroxycholest-4-en-3-one + 2 oxidized [2Fe-2S] ferredoxin + H2O
* (1b) (25R)-26-hydroxycholest-4-en-3-one + 2 reduced [2Fe-2S] ferredoxin + O2 = (25R)-26-oxocholest-4-en-3-one + 2 oxidized [2Fe-2S] ferredoxin + 2 H2O
* (1c) (25R)-26-oxocholest-4-en-3-one + 2 reduced [2Fe-2S] ferredoxin + O2 = (25R)-3-oxocholest-4-en-26-oate + 2 oxidized [2Fe-2S] ferredoxin + H2O

[Reactions in KEGG]
* Cholest-4-en-3-one + 6 Reduced [2Fe-2S] ferredoxin + 3 Oxygen <=> (25R)-3-Oxocholest-4-en-26-oate + 6 Oxidized [2Fe-2S] ferredoxin + 4 H2O (R11361)
* Cholest-4-en-3-one + 2 Reduced [2Fe-2S] ferredoxin + Oxygen <=> (25R)-26-Hydroxycholest-4-en-3-one + 2 Oxidized [2Fe-2S] ferredoxin + H2O (R11358)
* (25R)-26-Hydroxycholest-4-en-3-one + 2 Reduced [2Fe-2S] ferredoxin + Oxygen <=> (25R)-26-Oxocholest-4-en-3-one + 2 Oxidized [2Fe-2S] ferredoxin + 2 H2O (R11359)
* (25R)-26-Oxocholest-4-en-3-one + 2 Reduced [2Fe-2S] ferredoxin + Oxygen <=> (25R)-3-Oxocholest-4-en-26-oate + 2 Oxidized [2Fe-2S] ferredoxin + H2O (R11360)

[Substrates]
* cholest-4-en-3-one; reduced [2Fe-2S] ferredoxin; O2; (25R)-26-hydroxycholest-4-en-3-one; (25R)-26-oxocholest-4-en-3-one

[Products]
* (25R)-3-oxocholest-4-en-26-oate; oxidized [2Fe-2S] ferredoxin; H2O; (25R)-26-hydroxycholest-4-en-3-one; (25R)-26-oxocholest-4-en-3-one

[Pathways]
* Steroid degradation (map00984)
* Microbial metabolism in diverse environments (map01120)

[Comment]
* This cytochrome P-450 (heme-thiolate) enzyme, found in several bacterial pathogens, is involved in degradation of the host cholesterol. It catalyses the hydroxylation of the C-26 carbon, followed by oxidation of the alcohol to the carboxylic acid via the aldehyde intermediate, initiating the degradation of the alkyl side-chain of cholesterol. The products are exclusively in the (25R) conformation. The enzyme also accepts cholesterol as a substrate. cf. EC 1.14.15.29, cholest-4-en-3-one 26-monooxygenase [(25S)-3-oxocholest-4-en-26-oate forming]. The enzyme can receive electrons from ferredoxin reductase in vitro, its natural electron donor is not known yet.

[Orthologs]
* cholest-4-en-3-one 26-monooxygenase (CYP142, K16046)

[History]
* EC 1.14.15.28 created 2016 as EC 1.14.13.221, transferred 2018 to EC 1.14.15.28

[References]
* Driscoll MD et al. Structural and biochemical characterization of Mycobacterium tuberculosis CYP142: evidence for multiple cholesterol 27-hydroxylase activities in a human pathogen. J Biol Chem 285:38270-82 (2010) PMID:20889498
* Johnston JB et al. Functional redundancy of steroid C26-monooxygenase activity in Mycobacterium tuberculosis revealed by biochemical and genetic analyses. J Biol Chem 285:36352-60 (2010) PMID:20843794
